protein MAK11
KEGG ortholog K14830
Symbol: MAK11, PAK1IP1

## Functional classification
  KEGG Orthology (KO) > Brite Hierarchies > Protein families: genetic information processing > Ribosome biogenesis
  Ribosome biogenesis > Eukaryotic type > Pre-60S particles > Other pre-60S particles

## Genes in model organisms
  Homo sapiens (human): PAK1IP1
  Mus musculus (house mouse): Pak1ip1
  Drosophila melanogaster (fruit fly): CG12608, CG9123
  Saccharomyces cerevisiae (budding yeast): MAK11
  Arabidopsis thaliana (thale cress): AT1G65030
  Rattus norvegicus (rat): Pak1ip1
  Danio rerio (zebrafish): pak1ip1
  Schizosaccharomyces pombe (fission yeast): skb15
  Oryza sativa japonica (Japanese rice): 4352795

## Cross-references
  COG: COG2319

## References
  Saveanu C et al. Sequential protein association with nascent 60S ribosomal particles. Mol Cell Biol 23:4449-60 (2003) doi:10.1128/MCB.23.13.4449-4460.2003
